Hemozoin and b-hematin formation

Organism: Plasmodium falciparum 3D7
Source: Malaria Parasite Metabolic Pathways (MPMP)

Category: Physiology > Hemoglobin digestion in the food vacuole

Roles in the map and the genes that fill them:
- falcipain 2b falcipain 2' cysteine proteinase falcipain 2b (EC 3.4.22.-): PF3D7_1115300
- Heme detoxification protein heme detoxification protein: PF3D7_1446800
- histo-aspartic protease plasmepsin III histo-aspartic protease (EC 3.4.23.-): PF3D7_1408100
- plasmepsin II plasmepsin II (EC 3.4.23.39): PF3D7_1408000
- plasmepsin IV plasmepsin IV (EC 3.4.23.-): PF3D7_1407800
